NADH dehydrogenase (ndh, b1109, UniProt P00393)

Organism: Escherichia coli K-12 MG1655
EC: 1.6.5.9, 1.16.1.-
Location: Cell membrane
General function: Involved in oxidation-reduction process
Specific function: Transfer of electrons from NADH to the respiratory chain. The immediate electron acceptor for the enzyme is believed to be ubiquinone. Does not couple the redox reaction to proton translocation

Reactions:
Copper + NADH => NAD + Cu(+) (PW_R003845)
Hydrogen ion + NADH + Ubiquinone-8 => NAD + Ubiquinol-8 (PMID 21988831)
2-Demethylmenaquinone 8 + 4 Hydrogen ion + NADH => 2-Demethylmenaquinol 8 + NAD + 3 Hydrogen ion (PMID 21988831)
4 Hydrogen ion + NADH + Ubiquinone-8 => NAD + Ubiquinol-8 + 3 Hydrogen ion (PMID 21988831)
4 Hydrogen ion + Menaquinone 8 + NADH => Menaquinol 8 + NAD + 3 Hydrogen ion (PMID 21988831)
NADH + acceptor => NAD + reduced acceptor (PMID 22102590)
NADH + Hydrogen ion + Acceptor <=> NAD + Reduced acceptor
Hydrogen ion + a ubiquinone + NADH <=> a ubiquinol + NAD
Hydrogen ion + a ubiquinone + NADH => a ubiquinol + NAD
Hydrogen ion + Menaquinone 8 + NADH => Menaquinol 8 + NAD

Metabolites:
2-Demethylmenaquinol 8; 2-Demethylmenaquinone 8; Copper; Cu(+); Hydrogen ion; Menaquinol 8; NAD; NADH; Ubiquinol-8; Ubiquinone-8

Gene Ontology:
Function: adenyl nucleotide binding; binding; catalytic activity; FAD or FADH2 binding; nucleoside binding; oxidoreductase activity; purine nucleoside binding
Process: metabolic process; oxidation reduction

References:
PMID 9278503, PMID 16738553, PMID 8905232, PMID 6265208